INTS8: pathway-derived functional interactions
Reactome functional interaction network. Organism: Homo sapiens.

INTS8 is acted on by [activation] PCF11, SSU72, SUPT4H1, SUPT5H.
INTS8 is acted on by [catalysis, same complex, shared input] CCNK, CCNT1, CCNT2, CDK7, CDK9, GTF2A1, GTF2A2, GTF2B, GTF2E1, GTF2E2, GTF2F1, GTF2F2, POLR2A, POLR2B, POLR2C, POLR2D, POLR2E, POLR2F, POLR2G, POLR2H, POLR2I, POLR2J, POLR2K, POLR2L, POU2F1, POU2F2, RPAP2, RPRD1A, RPRD1B, RPRD2, SNAPC1, SNAPC2, SNAPC3, SNAPC4, SNAPC5, SP1, TAF11, TAF13, TAF5, TAF6, TAF8, TAF9, TBP, ZNF143.
INTS8 is functionally linked, without direction, to [same complex, shared input] ELL, ELL2, ELL3, ICE1, ICE2, NCBP1, NCBP2, PHAX, SRRT, ZC3H8.
INTS8 is functionally linked, without direction, to [same complex] INTS1, INTS10, INTS11, INTS12, INTS13, INTS14, INTS2, INTS3, INTS4, INTS5, INTS6, INTS7, INTS9, NABP1, NABP2.